RHEA:50456: prostaglandin H3 = prostaglandin D3

Left side:
- prostaglandin H3 [prostaglandin H3(1−)]: CHEBI:133134; formula C20H29O5, charge -1; SMILES CC/C=C\C[C@H](O)/C=C/[C@@H]1[C@@H](C/C=C\CCCC(=O)[O-])[C@@H]2C[C@H]1OO2
Right side:
- prostaglandin D3 [prostaglandin D3(1−)]: CHEBI:132149; formula C20H29O5, charge -1; SMILES CC/C=C\C[C@H](O)/C=C/[C@H]1C(=O)C[C@H](O)[C@@H]1C/C=C\CCCC(=O)[O-]
Reaction SMILES (left to right): CC/C=C\C[C@H](O)/C=C/[C@@H]1[C@@H](C/C=C\CCCC(=O)[O-])[C@@H]2C[C@H]1OO2>>CC/C=C\C[C@H](O)/C=C/[C@H]1C(=O)C[C@H](O)[C@@H]1C/C=C\CCCC(=O)[O-]
Status: approved, chemically balanced.

Enzymes curated in Swiss-Prot (17 proteins, 14 organisms):
- Bos taurus (Bovine): PTGDS, Prostaglandin-H2 D-isomerase (O02853; physiological direction left-to-right; by similarity)
- Canis lupus familiaris (Dog) (Canis familiaris): PTGDS, Prostaglandin-H2 D-isomerase (Q9XS65; physiological direction left-to-right; by similarity)
- Equus caballus (Horse): PTGDS, Prostaglandin-H2 D-isomerase (O97921; physiological direction left-to-right; by similarity)
- Felis catus (Cat) (Felis silvestris catus): PTGDS, Prostaglandin-H2 D-isomerase (Q29487; physiological direction left-to-right; by similarity)
- Gallus gallus (Chicken): HPGDS, Hematopoietic prostaglandin D synthase (O73888; physiological direction left-to-right; by similarity)
- Gorilla gorilla gorilla (Western lowland gorilla): PTGDS, Prostaglandin-H2 D-isomerase (Q8WNM1; physiological direction left-to-right; by similarity)
- Homo sapiens (Human): HPGDS, Hematopoietic prostaglandin D synthase (O60760; physiological direction left-to-right; curator inference; PMID:17519235); PTGDS, Prostaglandin-H2 D-isomerase (P41222; physiological direction left-to-right; curator inference; PMID:17519235)
- Macaca fuscata fuscata (Japanese macaque): PTGDS, Prostaglandin-H2 D-isomerase (Q9TUI1; physiological direction left-to-right; by similarity)
- Mus musculus (Mouse): Ptgds, Prostaglandin-H2 D-isomerase (O09114; physiological direction left-to-right; by similarity); Hpgds, Hematopoietic prostaglandin D synthase (Q9JHF7; physiological direction left-to-right; by similarity)
- Ovis aries (Sheep): PTGDS, Prostaglandin-H2 D-isomerase (Q9XSM0; physiological direction left-to-right; by similarity)
- Pongo pygmaeus (Bornean orangutan): PTGDS, Prostaglandin-H2 D-isomerase (Q8WNM0; physiological direction left-to-right; by similarity)
- Rattus norvegicus (Rat): Hpgds, Hematopoietic prostaglandin D synthase (O35543; physiological direction left-to-right; by similarity); Ptgds, Prostaglandin-H2 D-isomerase (P22057; physiological direction left-to-right; by similarity)
- Sus scrofa (Pig): PTGDS, Prostaglandin-H2 D-isomerase (Q29095; physiological direction left-to-right; by similarity)
- Ursus arctos (Brown bear) (Grizzly bear): PTGDS, Prostaglandin-H2 D-isomerase (Q29562; physiological direction left-to-right; by similarity)

Literature: PMID:17519235, PMID:230492
